Relations of Homo sapiens EIF3K in Comparative Toxicogenomics Database, through Pathway Commons
Gene-to-gene relations here were derived automatically, often by joining two papers through a shared chemical. They need not mean that one gene acts on the other.

EIF3K has its expression controlled by FGF2 [PMID 37664457].
EIF3K has its state changed by AQP7 [PMID 11972053, 32406909]; AQP9 [PMID 11972053, 19341753, 32406909]; AS3MT [PMID 28537708, 32406909]; CTSL [PMID 23968587, 32406909]; GSTO1 [PMID 16930657, 32406909]; OGA; PNP [PMID 12928150, 19248796, 32406909]; SLCO1B1 [PMID 16479312, 32406909].
EIF3K is affected by 17beta-hydroxy-17-methylestra-4,9,11-trien-3-one [PMID 17010196]; 2,2',4,4'-Tetrabromodiphenyl ether [PMID 31675489]; 2,4-dibromophenyl 2,4,6-tribromophenyl ether [PMID 31675489]; 2-amino-14,16-dimethyloctadecan-3-ol [PMID 32044396]; 4,4'-sulfonyldiphenol [PMID 34186270]; CGP 52608 [PMID 28238834]; FR900359 [PMID 37730182]; N(alpha)-methyl-L-tryptophan [PMID 31054353]; Resveratrol [PMID 23557933]; Vitamin E [PMID 19244175]; aflatoxin B1 [PMID 28458013]; arsenite(3-) [PMID 32406909]; bisphenol A [PMID 34186270]; bisphenol F [PMID 34186270]; cadmium atom [PMID 35301059]; caffeine [PMID 35688186]; chloropicrin [PMID 26352163]; coumarin [PMID 35688186]; decabromodiphenyl ether [PMID 31675489]; diazinon [PMID 22964155]; enzyme inhibitor [PMID 23301498]; ivermectin [PMID 32959892]; ouabain [PMID 17268060]; picoxystrobin [PMID 33512557]; pyrimidifen [PMID 33512557].
EIF3K is affected by rotenone [PMID 33512557]; sodium arsenite [PMID 30528433]; sunitinib [PMID 31533062]; temozolomide [PMID 31758290]; valproic acid [PMID 29154799].
EIF3K is in a complex with G3BP1; RORA.